Glycyl-leucine (cpd01459) in ModelSEED biochemistry

formula C8H16N2O3, charge 0, mass 188.0; SMILES CC(C)C[C@H](NC(=O)C[NH3+])C(=O)[O-]; InChIKey DKEXFJVMVGETOO-LURJTMIESA-N

Synonyms: Glycyl-L-leucine; glycyl-L-leucine; glycylleucine

KEGG C02155; MetaCyc CPD-12312

Formed in:
- H2O [inside] + ATP [inside] + Glycyl-leucine [outside] => ADP [inside] + Phosphate [inside] + H+ [inside] + Glycyl-leucine [inside] (rxn18639, EC 3.6.3.23)